MNXR123411: reaction in the MetaNetX namespace

Reaction: L-glyceraldehyde 3-phosphate (MNXM18911) + H2O (WATER) = 2 H(+) (MNXM1) + L-glyceraldehyde (MNXM7478) + phosphate (MNXM9)
Mass and charge balanced.
Compounds:
- L-glyceraldehyde 3-phosphate (MNXM18911; chebi:48932), C3H7O6P, charge 0, SMILES O=C[C@@H](O)COP(=O)(O)O
- H2O (WATER; mnx:WATER), H2O, charge 0, SMILES [H]O[H]
- H(+) (MNXM1; mnx:PROTON), H, charge 1, SMILES [H+]
- L-glyceraldehyde (MNXM7478; chebi:27975), C3H6O3, charge 0, SMILES O=C[C@@H](O)CO
- phosphate (MNXM9; chebi:43474), HO4P, charge -2, SMILES [H]OP(=O)([O-])[O-]
EC numbers: 3.1.3; 3.1.3.-

The same reaction in each source database:
- MetaCyc RXN0-7251: L-glyceraldehyde 3-phosphate + H2O => L-glyceraldehyde + phosphate
- ModelSEED rxn40511: H2O + L-GAP = Phosphate + L-Glycerose
